Organism: Homo sapiens
Source: DisGeNet, disease

Members (6):
- ATP1A1, ATP2B3, CACNA1D, CLCN2, CYP11B1, CYP11B2

Category: Conn Syndrome